# Sbal_3352 - Shewanellaceae

Organism: Shewanellaceae
Source: RegPrecise 3
Regulator type: Transcription factor
Genomes: Shewanella putrefaciens CN-32 (2 genes); Shewanella baltica OS155 (2 genes); Shewanella sp W3-18-1 (2 genes)
Most common sites: ACTGGTACTG-(14)-AGTGTACCTT-(3)-CGGTACCACA, TGTGGTACCG-(14)-TTTGTATTTT-(3)-CAGTACCAGT, TGCGGTACCA-(14)-TTTGTATTTT-(3)-CAGTACCAGT, ACTGGTACTG-(14)-AGTGTACCTT-(3)-TGGTACCGCA, TGTGGTACCG-(14)-TTTGCATTTT-(3)-CAGTACCAGT

Regulated gene orthologs, most conserved first:
- PF00583 (GCN5-related N-acetyltransferase (GNAT) domain): 3 of 3 genomes (Sputcn32_3002, Sbal_3351, Sputw3181_0947)
- Sbal_3352 (Transcriptional regulator, GntR famil?): 3 of 3 genomes (Sputcn32_3003, Sbal_3352, Sputw3181_0946)

Regulator family: GntR/MocR
